MNXR119778: very-long-chain 3-oxoacyl-CoA reductase

Reaction: NAD(P) (MNXM137) + (3R)-hydroxy-(8Z,11Z,14Z,17Z)-eicosatetraenoyl-CoA (MNXM145828) = NAD(P)H (MNXM162231) + 3-oxo-(8Z,11Z,14Z,17Z)-eicosatetraenoyl-CoA (MNXM164249)
Not balanced or not checked.
Compounds:
- NAD(P) (MNXM137; metacycM:NAD-P-OR-NOP), C21H25N7O14P2*, charge -1, SMILES [*]O[C@@H]1[C@H](O)[C@@H](COP(=O)([O-])OP(=O)([O-])OC[C@H]2O[C@@H]([N+]3=CC=CC(C(N)=O)=C3)[C@H](O)[C@@H]2O)O[C@H]1N1C=NC2=C(N)N=CN=C21
- (3R)-hydroxy-(8Z,11Z,14Z,17Z)-eicosatetraenoyl-CoA (MNXM145828; chebi:76457), C41H62N7O18P3S, charge -4, SMILES CC/C=C\C/C=C\C/C=C\C/C=C\CCCC[C@@H](O)CC(=O)SCCNC(=O)CCNC(=O)[C@H](O)C(C)(C)COP(=O)([O-])OP(=O)([O-])OC[C@H]1O[C@@H](N2C=NC3=C2N=CN=C3N)[C@H](O)[C@@H]1OP(=O)([O-])[O-]
- NAD(P)H (MNXM162231; metacycM:NADH-P-OR-NOP), C21H26N7O14P2*, charge -2, SMILES [*]O[C@@H]1[C@H](O)[C@@H](COP(=O)([O-])OP(=O)([O-])OC[C@H]2O[C@@H](N3C=CCC(C(N)=O)=C3)[C@H](O)[C@@H]2O)O[C@H]1N1C=NC2=C1N=CN=C2N
- 3-oxo-(8Z,11Z,14Z,17Z)-eicosatetraenoyl-CoA (MNXM164249; chebi:71491), C41H60N7O18P3S, charge -4, SMILES CC/C=C\C/C=C\C/C=C\C/C=C\CCCCC(=O)CC(=O)SCCNC(=O)CCNC(=O)[C@H](O)C(C)(C)COP(=O)([O-])OP(=O)([O-])OC[C@H]1O[C@@H](N2C=NC3=C2N=CN=C3N)[C@H](O)[C@@H]1OP(=O)([O-])[O-]
EC numbers: 1.1.1.330 (very-long-chain 3-oxoacyl-CoA reductase)

The same reaction in each source database:
- MetaCyc RXN-16020: (8Z,11Z,14Z,17Z)-3-oxoicosatetraenoyl-CoA + NAD(P)H + H+ => (3R,8Z,11Z,14Z,17Z)-3-hydroxyicosatetraenoyl-CoA + NAD(P)+
- ModelSEED rxn46098: H+ + NADH-P-OR-NOP + (8Z,11Z,14Z,17Z)-3-oxoicosa-8,11,14,17-tetraenoyl-CoA = NAD-P-OR-NOP + (3R,8Z,11Z,14Z,17Z)-3-hydroxyicosa-8,11,14,17-tetraenoyl-CoA
